Outer capsid protein VP4 (UniProt P12473, HMDBP14429); also called Hemagglutinin

Organism: Simian rotavirus A strain RRV
Specific function: Spike-forming protein that mediates virion attachment to the host epithelial cell receptors and plays a major role in cell penetration, determination of host range restriction and virulence (PubMed:25211455). Rotavirus attachment and entry into the host cell probably involves multiple sequential contacts between the outer capsid proteins VP4 and VP7, and the cell receptors (PubMed:15165605). It is subsequently lost, together with VP7, following virus entry into the host cell (PubMed:15165605). Following entry into the host cell, low intracellular or intravesicular Ca(2+) concentration probably causes the calcium-stabilized VP7 trimers to dissociate from the virion (PubMed:25211455). This step is probably necessary for the membrane-disrupting entry step and the release of VP4, which is locked onto the virion by VP7 (PubMed:25211455). During the virus exit from the host cell, VP4 seems to be required to target the newly formed virions to the host cell lipid rafts (PubMed:16571810).Forms the spike 'foot' and 'body' and acts as a membrane permeabilization protein that mediates release of viral particles from endosomal compartments into the cytoplasm. During entry, the part of VP5* that protrudes from the virus folds back on itself and reorganizes from a local dimer to a trimer. This reorganization may be linked to membrane penetration by exposing VP5* hydrophobic region. In integrin-dependent strains, VP5* targets the integrin heterodimer ITGA2/ITGB1 for cell attachment.Forms the head of the spikes and mediates the recognition of specific host cell surface glycans. It is the viral hemagglutinin and an important target of neutralizing antibodies. In sialic acid-dependent strains, VP8* binds to host cell sialic acid, most probably a ganglioside, providing the initial contact (PubMed:20375171). In some other strains, VP8* mediates the attachment to histo-blood group antigens (HBGAs) for viral entry (PubMed:29136651).
Domains: Rota_VP4_MID (PF17477), VP4_helical (PF17478), VP4_haemagglut (PF00426)

Gene Ontology
Biological process: viral entry into host cell; virion attachment, binding of host cell surface receptor; viral entry via permeabilization of inner membrane; permeabilization of host organelle membrane involved in viral entry into host cell; virion attachment to host cell
Cellular component: host cytoskeleton; host cell rough endoplasmic reticulum; host cell endoplasmic reticulum-Golgi intermediate compartment; viral outer capsid; host cell plasma membrane; membrane
Molecular function: sialic acid binding

References
PMID 16575520, PMID 11907248, PMID 3018754, PMID 16298987, PMID 16603530, PMID 2829198, PMID 11462006, PMID 8392619, PMID 9573313, PMID 11112480, PMID 10708448, PMID 12805424, PMID 15165605, PMID 20375171, PMID 25211455, PMID 21157433, PMID 29136651, PMID 29263265, PMID 11867517, PMID 16511559, PMID 18974199, PMID 23035213